Data on one enzyme class from the literature (BRENDA) (part 1 of 2)
Reaction: a 5'-(N7-methylguanosine 5'-triphospho)-[mRNA] + H2O = N7-methylguanosine 5'-diphosphate + a 5'-phospho-[mRNA]

Ghosh, T.; Peterson, B.; Tomasevic, N.; Peculis, B.A. Xenopus U8 snoRNA binding protein is a conserved nuclear decapping enzyme (2004), Mol. Cell, 13, 817-828.
Organisms: Homo sapiens, Xenopus laevis
Substrates and products: X29 has decapping activity and releases m7GDP from full-length U8 RNA. The NUDIX domain in X29 is required for cap cleavage and release of m7GDP from U8 RNA. X29 can cleave the m227G cap present on U8 RNA in vivo [Homo sapiens, Xenopus laevis]
Localisation: nucleolus (predominantly nucleolar) [Xenopus laevis]
Source tissue: ovary [Xenopus laevis]
pH optimum: 8 (assay at) [Homo sapiens, Xenopus laevis]
Temperature optimum: 37 °C (assay at) [Homo sapiens, Xenopus laevis]
Cloning: cloned into a His-tagged expression vector, overexpressed in Escherichia coli [Xenopus laevis]

Zhang, J.; Gao, F.; Zhang, Q.; Chen, Q.; Qi, J.; Yan, J. Crystallization and crystallographic analysis of human NUDT16 (2008), Acta Crystallogr. Sect. F, 64, 639-640.
Organisms: Homo sapiens
Substrates and products: m7G5'ppp5'-U8 snoRNA + H2O -> m7GDP + 5'-phospho-U8 snoRNA
Subunits: x * 22000, SDS-PAGE
Molecular weight: 22000 Da (x * 22000, SDS-PAGE)
Crystal structure: hanging-drop vapour-diffusion method
Cloning: expresiion in Escherichia coli

Soulière, M.F.; Perreault, J.P.; Bisaillon. M. Characterization of the vaccinia virus D10 decapping enzyme provides evidence for a two-metal-ion mechanism (2009), Biochem. J., 420, 27-35.
Organisms: Vaccinia virus
Natural substrates and products: m7G5'ppp5'-mRNA + H2O -> m7GDP + 5'-phospho-mRNA
Substrates and products: m7G5'ppp5'-mRNA + H2O -> m7GDP + 5'-phospho-mRNA (cleavage between the alpha- and beta-phosphates of the m7GpppN cap)
Inhibitors (-): Co2+ (supports D10p catalytic activity, but fails to demonstrate a synergistic effect on the enzyme when tested with Mn2+ ions); Mg2+ (presence of two metal-ion-binding sites on the enzyme. Synergistic activation of the enzyme in the presence of Mg2+ and Mn2+ ions, suggesting the existence of two metal-ion binding sites on the D10 protein. One metal ion is co-ordinated by Glu132, while the second metal ion is co-ordinated by Glu145); Mn2+ (presence of two metal-ion-binding sites on the enzyme. Synergistic activation of the enzyme in the presence of Mg2+ and Mn2+ ions, suggesting the existence of two metal-ion binding sites on the D10 protein. One metal ion is co-ordinated by Glu132, while the second metal ion is co-ordinated by Glu145); Ca2+ ions can not support D10p activity and does not produce a synergistic activation ofD10p in the presence of Mn2+
Variants: E132A (7.8% of wild-type activity. The E132A mutant shows a 5fold reduced affinity for Mg2+, but retains a Mn2+ affinity similar to that of the wild type); E141A (10% of wild-type activity. The E141A mutant demonstrates only slight variations in both Mg2+ and Mn2+ binding); E145A (12.2% of wild-type activity. the E145A mutant shows 2-fold reduced affinity for Mg2+ and 6-fold reduced Mn2+ binding)
pH optimum: 7.5 (assay at)
Temperature optimum: 37 °C (assay at)

Peculis, B.A.; Reynolds, K.; Cleland, M. Metal determines efficiency and substrate specificity of the nuclear NUDIX decapping proteins X29 and H29K (Nudt16) (2007), J. Biol. Chem., 282, 24792-24805.
Organisms: Homo sapiens, Xenopus laevis
Natural substrates and products: m7G5'ppp5'-U8 snoRNA + H2O -> m7GDP + 5'-phospho-U8 snoRNA (removes m7G and m227G caps from RNAs, rendering them substrates for 5'-3' exonucleases for degradation in vivo) [Xenopus laevis, Homo sapiens]
Substrates and products: m7G5'ppp5'-NO38 mRNA + H2O -> m7GDP + 5'-phospho-NO38 mRNA (removes m7G and m227G caps from RNAs, rendering them substrates for 5'-3' exonucleases for degradation in vivo. The metal identity determines both the efficiency of decapping and the RNA substrate specificity. In Mg2+ the protein hydrolyzes the 5' cap from only one RNA substrate: U8 small nucleolar RNA. In the presence of Mn2+ or Co2+ all RNAs are substrates and the decapping efficiency is higher. The metal that binds the X29/H29K proteins in vivo may determine whether these decapping proteins function solely as a negative regulator of ribosome biogenesis or can decap a wider variety of nuclear-limited RNAs) [Xenopus laevis]; m7G5'ppp5'-U3 snoRNA + H2O -> m7GDP + 5'-phospho-U3 snoRNA (removes m7G and m227G caps from RNAs, rendering them substrates for 5'-3' exonucleases for degradation in vivo. The metal identity determines both the efficiency of decapping and the RNA substrate specificity. In Mg2+ the protein hydrolyzes the 5' cap from only one RNA substrate: U8 small nucleolar RNA. In the presence of Mn2+ or Co2+ all RNAs are substrates and the decapping efficiency is higher. The metal that binds the X29/H29K proteins in vivo may determine whether these decapping proteins function solely as a negative regulator of ribosome biogenesis or can decap a wider variety of nuclear-limited RNAs) [Homo sapiens]; m7G5'ppp5'-U3 snoRNA + H2O -> m7GDP + U3 snoRNA + H2O (removes m7G and m227G caps from RNAs, rendering them substrates for 5'-3' exonucleases for degradation in vivo. The metal identity determines both the efficiency of decapping and the RNA substrate specificity. In Mg2+ the protein hydrolyzes the 5' cap from only one RNA substrate: U8 small nucleolar RNA. In the presence of Mn2+ or Co2+ all RNAs are substrates and the decapping efficiency is higher. The metal that binds the X29/H29K proteins in vivo may determine whether these decapping proteins function solely as a negative regulator of ribosome biogenesis or can decap a wider variety of nuclear-limited RNAs) [Xenopus laevis]; m7G5'ppp5'-U8 snoRNA + H2O -> m7GDP + 5'-phospho-U8 snoRNA (removes m7G and m227G caps from RNAs, rendering them substrates for 5'-3' exonucleases for degradation in vivo. The metal identity determines both the efficiency of decapping and the RNA substrate specificity. In Mg2+ the protein hydrolyzes the 5' cap from only one RNA substrate: U8 small nucleolar RNA. In the presence of Mn2+ or Co2+ all RNAs are substrates and the decapping efficiency is higher. The metal that binds the X29/H29K proteins in vivo may determine whether these decapping proteins function solely as a negative regulator of ribosome biogenesis or can decap a wider variety of nuclear-limited RNAs) [Xenopus laevis, Homo sapiens]
Metals and ions: Co2+ (the metal identity determines both the efficiency of decapping and the RNA substrate specificity. In Mg2+ the protein hydrolyzes the 5' cap from only one RNA substrate: U8 small nucleolar RNA. In the presence of Mn2+ or Co2+ all RNAs are substrates and the decapping efficiency is higher) [Xenopus laevis, Homo sapiens]; Mg2+ (the metal identity determines both the efficiency of decapping and the RNA substrate specificity. In Mg2+ the protein hydrolyzes the 5' cap from only one RNA substrate: U8 small nucleolar RNA. In the presence of Mn2+ or Co2+ all RNAs are substrates and the decapping efficiency is higher. The metal that binds the X29/H29K proteins in vivo may determine whether these decapping proteins function solely as a negative regulator of ribosome biogenesis or can decap a wider variety of nuclear-limited RNAs) [Xenopus laevis, Homo sapiens]; Mn2+ (the metal identity determines both the efficiency of decapping and the RNA substrate specificity. In Mg2+ the protein hydrolyzes the 5' cap from only one RNA substrate: U8 small nucleolar RNA. In the presence of Mn2+ or Co2+ all RNAs are substrates and the decapping efficiency is higher. The metal that binds the X29/H29K proteins in vivo may determine whether these decapping proteins function solely as a negative regulator of ribosome biogenesis or can decap a wider variety of nuclear-limited RNAs) [Xenopus laevis, Homo sapiens]
Inhibitors (-): m7GDP (although product inhibition by released m7GDP may occur, the amount of m7GDP released from RNA by X29 in these decapping reactions is well below the amount found to inhibit X29 decapping activity in the assay) [Xenopus laevis]
Localisation: nucleolus [Xenopus laevis, Homo sapiens]
Source tissue: ovary [Xenopus laevis]
Variants: E150Q (mutant protein is inactive under all conditions) [Xenopus laevis]; E89Q (mutant protein is inactive under all conditions) [Xenopus laevis]; E92Q (mutant displays weak decapping activity under the standard decapping conditions in both Mg2+ and Mn2+, a significant increase in hydrolysis in the presence of higher concentrations of metal) [Xenopus laevis]; E92Q/E93Q (mutation displays less than 5% decapping activity in Mn2+ under the optimized decapping conditions. A 10fold increase in the amount of metal present in the reaction (to 1 mM Mn2+) only marginally increases the efficiency of cap hydrolysis) [Xenopus laevis]; E93Q (mutation displays less than 5% decapping activity in Mn2+ under the optimized decapping conditions. A 10fold increase in the amount of metal present in the reaction (to 1 mM Mn2+) only marginally increases the efficiency of cap hydrolysis) [Xenopus laevis]
Subunits: dimer (2 * 30000, SDS-PAGE) [Xenopus laevis]
Molecular weight: 30000 Da (2 * 30000, SDS-PAGE) [Xenopus laevis]; 60000 Da (gel filtration) [Xenopus laevis]
pH optimum: 8.5 (assay at) [Xenopus laevis, Homo sapiens]
Temperature optimum: 37 °C (assay at) [Xenopus laevis, Homo sapiens]

Parrish, S.; Moss, B. Characterization of a second vaccinia virus mRNA-decapping enzyme conserved in poxviruses (2007), J. Virol., 81, 12973-12978.
Organisms: Vaccinia virus
Natural substrates and products: m7G5'ppp5'-mRNA + H2O -> m7GDP + 5'-phospho-mRNA (D9 is expressed early in infection and D10 late. It is suggested that the two proteins enhance mRNA turnover and manipulate gene expression in a complementary and overlapping manner)
Substrates and products: m7G5'ppp5'-mRNA + H2O -> m7GDP + 5'-phospho-mRNA (decapping is specific for a methylated cap attached to RNA. D9 differs from D10 in requiring a longer capped RNA substrate for optimal activity. Only trace amounts of the 12- and 24-nt RNA substrates are cleaved. Higher activity with 36-, 48-, or 309-nt RNA substrates)
Inhibitors (-): m7G5'ppp5'G (D9 differs from D10 in having lower sensitivity to inhibition by nucleotide cap analogs unattached to RNA); N7-methylguanosine 5'-diphosphate (D9 differs from D10 in having lower sensitivity to inhibition by nucleotide cap analogs unattached to RNA); N7-methylguanosine 5'-triphosphate (D9 differs from D10 in having lower sensitivity to inhibition by nucleotide cap analogs unattached to RNA); uncapped RNA (D9 differs from D10 in having greater sensitivity to inhibition by uncapped RNA)
Function: physiological function (D9 is expressed early in infection and D10 late. It is suggested that the two proteins enhance mRNA turnover and manipulate gene expression in a complementary and overlapping manner)
Variants: decapping actiovity is abolished by point mutations in the Nudix hydrolase motif
pH optimum: 7.5 (assay at)
Temperature optimum: 37 °C (assay at)

Lykke-Andersen, J. Identification of a human decapping complex associated with hUpf proteins in nonsense-mediated decay (2002), Mol. Cell. Biol., 22, 8114-8121.
Organisms: Homo sapiens
Natural substrates and products: m7G5'ppp5'-mRNA + H2O -> m7GDP + 5'-phospho-mRNA
Localisation: cytoplasm (primarily localized in cytoplasm)
Source tissue: HEK-293 cell
Variants: E148Q (mutant enzyme is as stable as the wild-type enzyme)
pH optimum: 8 (assay at)
Temperature optimum: 30 °C (assay at)

Song, M.G.; Li, Y.; Kiledjian, M. Multiple mRNA decapping enzymes in mammalian cells (2010), Mol. Cell., 40, 423-432.
Organisms: Homo sapiens, Mus musculus
Natural substrates and products: m7G5'ppp5'-mRNA + H2O -> m7GDP + 5'-phospho-mRNA (regulation of RNA degradation plays an important role in the control of gene expression. Mammalian cells possess multiple mRNA decapping enzymes to regulate mRNA turnover. Nudt16, like Dcp2, is involved in mRNA stability. Each decapping enzyme can selectively affect the stability of at least a subset of mRNAs) [Homo sapiens, Mus musculus]
Substrates and products: m7G5'ppp5'-mRNA + H2O -> m7GDP + 5'-phospho-mRNA [Homo sapiens]; m7G5'ppp5'-mRNA + H2O -> m7GDP + 5'-phospho-mRNA (Dcp2 can only function on capped RNA but not N7-methyl cap structure (m7GpppN)) [Mus musculus]; m7G5'ppp5'-mRNA + H2O -> m7GDP + 5'-phospho-mRNA (Nudt16 can only function on capped RNA but not N7-methyl cap structure (m7GpppN)) [Homo sapiens, Mus musculus]
Function: malfunction (no obvious phenotypic difference or differences in fertility, life span, or litter size are detected between the wild type animals and Dcp2b/b mice (mice containing a homozygous insertion of the beta-geo gene as Dcp2beta/beta)) [Mus musculus]; physiological function (Nudt16, like Dcp2, is involved in mRNA stability. Each decapping enzyme can selectively affect the stability of at least a subset of mRNAs) [Homo sapiens, Mus musculus]; physiological function (the presence or absence of detectable Dcp2 does not appreciably alter stability of the transfected RNA and suggests Dcp2 may not be involved in bulk mRNA decapping in cells. Dcp2 appears to be a minor contributor to mRNA stability and raises the intriguing possibility for the presence of a Dcp2-independent decapping activity in mammalian cells) [Mus musculus]
Localisation: cytoplasm [Homo sapiens, Mus musculus]
Source tissue: brain [Homo sapiens, Mus musculus]; brain (Dcp2 is present in embryonic brain, heart, liver, and kidney. A substantial decrease of Dcp2 is evident in heart, liver, and kidney at birth and a continual decrease to undetectable levels in the adult) [Mus musculus]; brain (highest expression level. Dcp2 can be detected in the brain at all the developmental stages tested) [Mus musculus]; embryo [Mus musculus]; heart [Mus musculus]; heart (Dcp2 is present in embryonic brain, heart, liver, and kidney. A substantial decrease of Dcp2 is evident in heart, liver, and kidney at birth and a continual decrease to undetectable levels in the adult) [Mus musculus]; HEK-293 cell [Homo sapiens]; HEK-293T cell [Homo sapiens]; HeLa cell [Homo sapiens]; kidney [Mus musculus]; kidney (Dcp2 is present in embryonic brain, heart, liver, and kidney. A substantial decrease of Dcp2 is evident in heart, liver, and kidney at birth and a continual decrease to undetectable levels in the adult) [Mus musculus]; liver [Mus musculus]; liver (Dcp2 is present in embryonic brain, heart, liver, and kidney. A substantial decrease of Dcp2 is evident in heart, liver, and kidney at birth and a continual decrease to undetectable levels in the adult) [Mus musculus]; lung [Mus musculus]; no activity in liver [Homo sapiens]; ovary [Mus musculus]; spleen [Mus musculus]; testis [Homo sapiens, Mus musculus]; testis (highest expression level) [Mus musculus]; thymus [Mus musculus]

Li, Y.; Ho, E.S.; Gunderson, S.I.; Kiledjian, M. Mutational analysis of a Dcp2-binding element reveals general enhancement of decapping by 5'-end stem-loop structures (2009), Nucleic Acids Res., 37, 2227-2237.
Organisms: Homo sapiens
Natural substrates and products: m7G5'ppp5'-mRNA + H2O -> m7GDP + 5'-phospho-mRNA (mRNA decapping is a critical step in the control of mRNA stability and gene expression)
Substrates and products: m7G5'ppp5'-mRNA + H2O -> m7GDP + 5'-phospho-mRNA (a 60 nucleotide element at the 5' end of the mRNA encoding Rrp41 is preferentially bound and decapped by Dcp2. Enhanced decapping of this element is dependent on the structural integrity of its first 33 nt and not its primary sequence. The structure consists of a stem-loop positioned <10 nt from the 5' end of the mRNA)
Function: physiological function (mRNA decapping is a critical step in the control of mRNA stability and gene expression)

Xu, J.; Yang, J.Y.; Niu, Q.W.; Chua, N.H. Arabidopsis DCP2, DCP1, and VARICOSE form a decapping complex required for postembryonic development (2006), Plant Cell, 18, 3386-3398.
Organisms: Arabidopsis thaliana
Natural substrates and products: m7G5'ppp5'-mRNA + H2O -> m7GDP + 5'-phospho-mRNA (DCP2 and the interacting proteins DCP1, and VCS form a decapping complex in vivo. mRNA turnover mediated by the decapping complex is required for postembryonic development in Arabidopsis)
Substrates and products: m7G5'ppp5'-mRNA + H2O -> m7GDP + 5'-phospho-mRNA; m7G5'ppp5'-mRNA + H2O -> m7GDP + 5'-phospho-mRNA (DCP2 and the interacting proteins DCP1, and VCS form a decapping complex in vivo. Each component is required for mRNA decapping during postembryonic development)
Activators (+): DCP1 protein (DCP2 interacts in vitro and in vivo with DCP1 and VARICOSE (VCS). The interacting proteins stimulate DCP2 activity, suggesting that the three proteins operate as a decapping complex. DCP1, DCP2, and VCS colocalize in cytoplasmic foci); VARICOSE protein (DCP2 interacts in vitro and in vivo with DCP1 and VARICOSE (VCS). The interacting proteins stimulate DCP2 activity, suggesting that the three proteins operate as a decapping complex. DCP1, DCP2, and VCS colocalize in cytoplasmic foci)
Function: malfunction (null mutants of DCP1 accumulate capped mRNAs with a reduced degradation rate. Lethal phenotype at the seedling cotyledon stage, with disorganized veins, swollen root hairs, and altered epidermal cell morphology)
Localisation: cytoplasm (DCP1 and the interacting proteins, DCP2, and VCS colocalize in cytoplasmic foci)
Subunits: DCP2 and the interacting proteins DCP1, and VCS form a decapping complex in vivo. Each component is required for mRNA decapping during postembryonic development
pH optimum: 7.5 (assay at)
Temperature optimum: 37 °C (assay at)

Parrish, S.; Resch, W.; Moss, B. Vaccinia virus D10 protein has mRNA decapping activity, providing a mechanism for control of host and viral gene expression (2007), Proc. Natl. Acad. Sci. USA, 104, 2139-2144.
Organisms: Vaccinia virus
Natural substrates and products: m7G5'ppp5'-mRNA + H2O -> m7GDP + 5'-phospho-mRNA (the mRNA decapping activity of D10 allows vaccinia virus to accelerate degradation of viral and host messages. By degrading host mRNAs, VACV D10 may have an immunomodulatory role)
Substrates and products: m7G5'ppp5'-mRNA + H2O -> m7GDP + 5'-phospho-mRNA (RNAs of 24-309 nucleotides are decapped to comparable extents, whereas the cap of a 12-nt RNA is uncleaved. D10 recognizes its substrate through interaction with both cap and RNA moieties. The Nudix/MutT motif of VACV D10 is essential for RNA cap cleavage)
Inhibitors (-): m7G5'ppp5'G (inhibits decapping at large molar ratios relative to capped RNA substrate); m7GDP (inhibits decapping at large molar ratios relative to capped RNA substrate); m7GTP (inhibits decapping at large molar ratios relative to capped RNA substrate); even higher concentrations of unmethylated analogs do not inhibit; uncapped RNA (high concentrations of uncapped RNA are inhibitory)
IC50: 0.003 mM for m7GTP (pH 7.5, 37°C); 0.003 mM for uncapped RNA (pH 7.5, 37°C); 0.063 mM for m7G5'ppp5'G (pH 7.5, 37°C); 0.3 mM for m7GDP (pH 7.5, 37°C)
KM: 0.0034 mM for m7G5'ppp5'-mRNA (pH 7.5, 37°C)
Function: physiological function (the mRNA decapping activity of D10 allows Vaccinia virus to accelerate degradation of viral and host messages. By degrading host mRNAs, VACV D10 may have an immunomodulatory role. Although it may seem self-destructive for a virus to encode a decapping and a capping enzyme, accelerated mRNA turnover helps eliminate competing host mRNAs and allows stagespecific synthesis of viral proteins)
Variants: E141Q (inactive mutant enzyme); E144Q/E145Q (inactive mutant enzyme)
pH optimum: 7.5 (assay at)
Temperature optimum: 37 °C (assay at)
Cloning: (MBP)-D10 fusion is synthesized in Escherichia coli
Purification: recombinant D10 fusion protein

Wang, Z.; Jiao, X.; Carr-Schmid, A.; Kiledjian, M. The hDcp2 protein is a mammalian mRNA decapping enzyme (2002), Proc. Natl. Acad. Sci. USA, 99, 12663-12668.
Organisms: Homo sapiens
Natural substrates and products: m7G5'ppp5'-mRNA + H2O -> m7GDP + 5'-phospho-mRNA (decapping of mRNA is a critical step in eukaryotic mRNA turnover)
Substrates and products: m7G5'ppp5'-mRNA + H2O -> m7GDP + 5'-phospho-mRNA (hDcp2-mediated decapping requires a functional Nudix (nucleotide diphosphate linked to an X moiety) pyrophosphatase motif)
Inhibitors (-): poly(A) tail (presence of a poly(A) tail reduces the level of decapping by more than 2fold. The inhibition of decapping is reversed upon the addition of poly(A) competitor)
Localisation: cytoplasm (exclusively in the cytoplasm)
Temperature optimum: 37 °C (assay at)

Lu, G.; Zhang, J.; Li, Y.; Li, Z.; Zhang, N.; Xu, X.; Wang, T.; Guan, Z.; Gao, G.F.; Yan, J. hNUDT16: a universal decapping enzyme for small nucleolar RNA and cytoplasmic mRNA (2011), Protein Cell, 2, 64-73.
Organisms: Homo sapiens
Natural substrates and products: m7G5'ppp5'-mRNA + H2O -> m7GDP + 5'-phospho-mRNA (hNUDT16 relies on divalent cations for its cap-hydrolysis activity to remove m7GDP and m227GDP from RNAs)
Substrates and products: 5'-(N7-methylguanosine 5'-triphospho)-mRNA + H2O -> m7GDP + 5'-phospho-mRNA (luciferase mRNA); m7G5'ppp5'-U8 snomRNA + H2O -> m7GDP + 5'-phospho-U8 snomRNA (hNUDT16 relies on divalent cations for its cap-hydrolysis activity to remove m7GDP and m227GDP from RNAs. hNUDT16 without the coordination of metals can not catalyze the hydrolytic reaction since no detectable cleaved products can be observed for either the U8 snoRNA or the mRNA substrate. Both Mg2+ and Mn2+ can effectively switch the protein from apoenzyme to holoenzyme. Mn2+ is more efficient as the activating factor)
Metals and ions: Co2+ (confer only limited hydrolytic capability on hNUDT16. After 30 min incubation of the RNA substrate with the enzyme, only tiny amounts of m7GDP product are observed on the migration profiles); Mg2+ (hNUDT16 relies on divalent cations for its cap-hydrolysis activity to remove m7GDP and m227GDP from RNAs. hNUDT16 without the coordination of metals can not catalyze the hydrolytic reaction since no detectable cleaved products can be observed for either the U8 snoRNA or the mRNA substrate. Both Mg2+ and Mn2+ can effectively switch the protein from apoenzyme to holoenzyme. Mn2+ is more efficient as the activating factor); Mn2+ (hNUDT16 relies on divalent cations for its cap-hydrolysis activity to remove m7GDP and m227GDP from RNAs. hNUDT16 without the coordination of metals can not catalyze the hydrolytic reaction since no detectable cleaved products can be observed for either the U8 snoRNA or the mRNA substrate. Both Mg2+ and Mn2+ can effectively switch the protein from apoenzyme to holoenzyme. Mn2+ is more efficient as the activating factor); Zn2+ (confer only limited hydrolytic capability on hNUDT16. After 30 min incubation of the RNA substrate with the enzyme, only tiny amounts of m7GDP product are observed on the migration profiles)
Localisation: cytoplasm; nucleus
Variants: E76Q (mutation totally abolishes the decapping activity under the standard assaying condition); E79Q (mutation decreases the decapping activity of the enzyme); E80Q (mutation totally abolishes the decapping activity under the standard assaying condition); R75L (the mutant displays a weaker capability of hydrolysis)
pH optimum: 8 (assay at)
Temperature optimum: 37 °C (assay at)
Cloning: overexpressed in Escherichia coli

Liu, S.W.; Jiao, X.; Liu, H.; Gu, M.; Lima, C.D.; Kiledjian, M. Functional analysis of mRNA scavenger decapping enzymes (2004), RNA, 10, 1412-1422.
Organisms: Homo sapiens
Localisation: cytoplasm (hDcp2 is predominantly a nuclear protein, with low levels of in the cytoplasm); nucleus (hDcp2 is predominantly a nuclear protein, with low levels of in the cytoplasm)
pH optimum: 7.5 (assay at)
Temperature optimum: 37 °C (assay at)
Cloning: expression in Escherichia coli

Scarsdale, J.N.; Peculis, B.A.; Wright, H.T. Crystal structures of U8 snoRNA decapping nudix hydrolase, X29, and its metal and cap complexes (2006), Structure, 14, 331-343.
Organisms: Xenopus laevis
Crystal structure: crystallizes as a homodimeric apoenzyme. Structure of X29 complexes with m7GpppA and pppG in the presence of Mn+2

Fromm, S.; Truffault, V.; Kamenz, J.; Braun, J.; Hoffmann, N.; Izaurralde, E.; Sprangers, R. The structural basis of Edc3-and Scd6-mediated activation of the Dcp1:Dcp2 mRNA decapping complex (2012), EMBO J., 31, 279-290.
Organisms: Schizosaccharomyces pombe, Schizosaccharomyces pombe ATCC 24843
Crystal structure: structure of the yeast enhancer of mRNA-decapping protein Edc3 LSm domain in complex with a short helical leucine-rich motif from subunit Dcp2. The motif interacts with the monomeric Edc3 LSm domain and recognizes a noncanonical binding surface. Additional helical leucine-rich motifs in the disordered C-terminal extension of Dcp2 can interact with Edc3. Both Edc3 and Scd6 stimulate decapping in vitro, presumably by preventing the Dcp1:Dcp2 complex from adopting an inactive conformation. The C-terminal helical leucine-rich motifs in Dcp2 are necessary for the localization of the Dcp1:Dcp2 decapping complex to P-bodies in vivo [Schizosaccharomyces pombe]

Li, Y.; Dai, J.; Song, M.; Fitzgerald-Bocarsly, P.; Kiledjian, M. Dcp2 decapping protein modulates mRNA stability of the critical interferon regulatory factor (IRF) IRF-7 (2012), Mol. Cell. Biol., 32, 1164-1172.
Organisms: Mus musculus
Function: physiological function (embryonic fibroblast cells with reduced Dcp2 levels contain significantly elevated levels of mRNAs encoding proteins involved in the type I IFN response. Both IRF-7 mRNA and protein are increased in cells with reduced Dcp2 levels. The increase in IRF-7 mRNA within the background of reduced Dcp2 levels is attributed to a stabilization of the IRF-7 mRNA, suggesting that Dcp2 normally modulates IRF-7 mRNA stability)
Expression: up-regulated (Dcp2 expression is induced upon viral infection)
Source tissue: fibroblast (embryonic fibroblast)

Geisler, S.; Lojek, L.; Khalil, A.; Baker, K.; Coller, J. Decapping of long noncoding RNAs regulates inducible genes (2012), Mol. Cell., 45, 279-291.
Organisms: Saccharomyces cerevisiae
Function: physiological function (many long noncoding RNAs degraded by DCP2 are expressed proximal to inducible genes. Of these, several genes required for galactose utilization are associated with long noncoding RNAs that have expression patterns inversely correlated with their mRNA counterpart. Decapping of these lncRNAs is critical for rapid and robust induction of GAL gene expression)

Floor, S.; Borja, M.; Gross, J. Interdomain dynamics and coactivation of the mRNA decapping enzyme Dcp2 are mediated by a gatekeeper tryptophan (2012), Proc. Natl. Acad. Sci. USA, 109, 2872-2877.
Organisms: Saccharomyces cerevisiae, Schizosaccharomyces pombe, Schizosaccharomyces pombe ATCC 24843
Substrates and products: residue Trp43 of subunit Dcp2 is a conserved gatekeeper of the open-to-closed transition that controls the decapping reaction. Dcp2 samples multiple conformations in solution on the millisecond-microsecond timescale. Mutation of the gatekeeper tryptophan abolishes the dynamic behavior of Dcp2 and attenuates coactivation by yeast enhancer of decapping Edc1. Subunit Dcp1 directly contacts the catalytic domain of subunit Dcp2. Coactivation of decapping by Dcp2 is linked to formation of the composite active site [Schizosaccharomyces pombe, Schizosaccharomyces pombe ATCC 24843]
Variants: W43A (mutation at Trp43 blocks kinetic stimulation by subunit Dcp1) [Schizosaccharomyces pombe]; W50A (Mutation in subunit Dcp2. While the wild-type Dcp1-Dcp2 complex is stimulated by enhancer of decapping Edc1CTR by a factor of 13, it only enhances catalysis in the W50A mutant by a factor of three. Coactivation of decapping by Dcp2 is linked to formation of the composite active site) [Saccharomyces cerevisiae]
Subunits: subunit Dcp1 directly contacts the catalytic domain of subunit Dcp2. Coactivation of decapping by Dcp2 is linked to formation of the composite active site [Schizosaccharomyces pombe]

Aglietti, R.A.; Floor, S.N.; McClendon, C.L.; Jacobson, M.P.; Gross, J.D. Active site conformational dynamics are coupled to catalysis in the mRNA decapping enzyme Dcp2 (2013), Structure, 21, 1571-1580.
Organisms: Saccharomyces cerevisiae
Metals and ions: Mg2+ (conserved glutamate residues E152, E153, and E198 coordinate a magnesium ion through a water mediated contact, while E149 directly contacts the metal)
Variants: E153Q (mutant has 3 molecules in the asymmetric unit. There is clear electron density for an octahedrally coordinated Mg2+ in the structure, similar to wild-type. Mutant is severely catalytically compromised and displays a linear dependence on pH over the range studied (pH 79.5)); E198Q (mutant lacks clear density for a metal ion in the active site and fails to crystallize in the presence of any divalent cation)
Crystal structure: structures of wild-type, and E198Q and E153Q catalytic glutamate mutants of the Dcp2 Nudix domain, to 2.1A, 1.8 A and 1.7 A resolution, respectively. Conserved glutamate residues E152, E153, and E198 coordinate a magnesium ion through a water mediated contact, while E149 directly contacts the metal. A conserved metal binding loop on the catalytic domain undergoes conformational changes during the catalytic cycle

Burgess, H.M.; Pourchet, A.; Hajdu, C.H.; Chiriboga, L.; Frey, A.B.; Mohr, I. Targeting poxvirus decapping enzymes and mRNA decay to generate an effective oncolytic virus (2018), Mol. Ther. Oncolytics, 8, 71-81 .
Organisms: Vaccinia virus
Natural substrates and products: a 5'-(N7-methylguanosine 5'-triphospho)-[mRNA] + H2O -> N7-methylguanosine 5'-diphosphate + a 5'-phospho-[mRNA]
Function: malfunction (enzyme-deficient viruses are attenuated in mice. Decapping-deficient vaccinia virus also potently reduces tumor growth in a human hepatocellular carcinoma xenograft model)

Enzyme: EC 3.6.1.62: 5'-(N7-methylguanosine 5'-triphospho)-[mRNA] hydrolase.
Class: Hydrolases > Acting on acid anhydrides > In phosphorus-containing anhydrides
Synonyms: D10 decapping enzyme, D10 protein, D9 protein, Dcp2, decapping nudix hydrolase, H29K, hDcp2, hNUDT16, Nudt16, X29, X29 protein
KEGG pathways: Biosynthesis of secondary metabolites; Purine metabolism
Ghosh 2004, Protein: nudt16 (Q6TEC1) [Xenopus laevis]
Zhang 2008, Names used: Nudt16
Soulière 2009, Names used: D10 decapping enzyme
Peculis 2007, Protein: NUDT16 (Q96DE0) [Homo sapiens]; nudt16 (Q6TEC1) [Xenopus laevis]
Peculis 2007, Names used: H29K [Homo sapiens]; Nudt16 [Homo sapiens]; X29 protein [Xenopus laevis]
Parrish 2007a, Names used: D9 protein
Lykke-Andersen 2002, Protein: DCP2 (Q8IU60)
Lykke-Andersen 2002, Names used: hDcp2
Song 2010, Protein: DCP2 (Q8IU60), NUDT16 (Q96DE0) [Homo sapiens]; Nudt16 (Q6P3D0), Dcp2 (Q9CYC6) (Nudt16 (Q6P3D0): 4-week-old C57BL/6 mice; Dcp2 (Q9CYC6): 4-week-old C57BL/6 mice) [Mus musculus]
Song 2010, Names used: Dcp2 [Homo sapiens, Mus musculus]; Nudt16 [Homo sapiens, Mus musculus]
Xu 2006, Names used: Dcp2
Parrish 2007b, Names used: D10 protein
Wang 2002, Protein: DCP2 (Q8IU60)
Wang 2002, Names used: hDcp2
Lu 2011, Names used: hNUDT16
Liu 2004, Protein: DCP2 (Q8IU60)
Liu 2004, Names used: hDcp2
Scarsdale 2006, Protein: nudt16 (Q6TEC1)
Scarsdale 2006, Names used: decapping nudix hydrolase; X29
Fromm 2012, Protein: dcp2 (O13828) [Schizosaccharomyces pombe, Schizosaccharomyces pombe ATCC 24843]
Li 2012, Protein: Dcp2 (Q9CYC6)
Li 2012, Names used: Dcp2
Geisler 2012, Protein: DCP2 (P53550)
Floor 2012, Protein: DCP2 (P53550) [Saccharomyces cerevisiae]; dcp2 (O13828) [Schizosaccharomyces pombe, Schizosaccharomyces pombe ATCC 24843]
Aglietti 2013, Protein: DCP2 (P53550)
Burgess 2018, Names used: mRNA decapping enzyme D10; mRNA decapping enzyme D9